Subunit: DYRK1A
Organism: Homo sapiens

Complexes listed under this subunit:
1. DYRK1A x2, CRB2 [PDB; PDB:2wo6]
2. DYRK1A x4 [PDB; PDB:6eis, PDB:4aze, PDB:7ake, PDB:8c3g, PDB:3anq, PDB:6ej4, PDB:7ajv, PDB:6uwy]